Organism: Aromatoleum aromaticum (strain DSM 19018 / LMG 30748 / EbN1) (Azoarcus sp. (strain EbN1))

Sub-pathway: 3-deoxy-D-manno-octulosonate from D-ribulose 5-phosphate
Step 2 of 3: 2-dehydro-3-deoxyphosphooctonate aldolase, gene kdsA (AZOSEA35190), UniProt Q5NZ70, EC 2.5.1.55
  D-arabinose 5-phosphate + phosphoenolpyruvate + H2O = 3-deoxy-alpha-D-manno-2-octulosonate-8-phosphate + phosphate [RHEA:14053]
  Location: Cytoplasm
  Evidence for the pathway: by sequence model

Pathway: 3-deoxy-D-manno-octulosonate biosynthesis (carbohydrate biosynthesis) in Aromatoleum aromaticum (strain DSM 19018 / LMG 30748 / EbN1) (Azoarcus sp. (strain EbN1)).
